SEF1 (SGD:S000000162)
GO-CAM causal activity model. Organism: Saccharomyces cerevisiae S288C.

Annotated activities:
- SEF1 has DNA-binding transcription factor activity; occurs in nucleus; part of regulation of transcription by RNA polymerase II [direct assay: PMID 39565215]
- SEF1 has zinc ion binding [automatically integrated combinatorial: PMID 30358795]